# 22alpha-hydroxy-5alpha-campestan-3-one,[reduced NADPH---hemoprotein reductase]:oxygen oxidoreductase (C-23-hydroxylating)
KEGG reaction R07791

## Equation
22alpha-Hydroxy-5alpha-campestan-3-one + [Reduced NADPH---hemoprotein reductase] + Oxygen <=> 3-Dehydro-6-deoxoteasterone + [Oxidized NADPH---hemoprotein reductase] + H2O

## Compounds
* H2O (C00001, H2O)
* Oxygen (C00007, O2)
* [Reduced NADPH---hemoprotein reductase] (C03024)
* [Oxidized NADPH---hemoprotein reductase] (C03161)
* 22alpha-Hydroxy-5alpha-campestan-3-one (C15797, C28H48O2)
* 3-Dehydro-6-deoxoteasterone (C15800, C28H48O3)

## Substrate-product pairs
* 22alpha-Hydroxy-5alpha-campestan-3-one / 3-Dehydro-6-deoxoteasterone (RC02078)

## Pathways
* Brassinosteroid biosynthesis (map00905)
* Metabolic pathways (map01100)
* Biosynthesis of secondary metabolites (map01110)

## Modules
* Castasterone biosynthesis, campesterol => castasterone (M00371)

## Enzymes
* 22alpha-hydroxysteroid 23-monooxygenase (EC 1.14.14.147)

## Orthologs
* 3-epi-6-deoxocathasterone 23-monooxygenase (CYP90C1, ROT3, K12637): Arabidopsis ROT3
* 3-epi-6-deoxocathasterone 23-monooxygenase (CYP90D1, K12638): Arabidopsis CYP90D1

## Cross-references
* RHEA: 27328
